Pathway figure: AKT signaling pathway map
Paper: Different functions of AKT1 and AKT2 in molecular pathways, cell migration and metabolism in colon cancer cells. Sara Häggblad Sahlberg, et al. Int J Oncol. 2017 Jan;50(1):5-14. PMC5182003, Figure 2
Possible Homo sapiens genes, matched automatically to the figure's text: KIT, MYC, TGFA, EGFR, MDM2, CASP9, CD44, BAD, MTOR, GSK3B, RAC2, CTNNB1, APC

Caption: AKT signaling pathway map. AKT is involved in many different signaling pathways such as metabolism, cell cycle regulation, cell survival, DNA repair and proliferation. Arrows mean activation, thick lines mean inhibition and stars indicate genes with differences in expression levels between AKT isoform knockout cell lines and parental cells according to the gene expression analysis.
